FGF20
Organism: Homo sapiens
Identifier: Q9NP95
Protein name: Fibroblast growth factor 20

Regulation collected from pathway and interaction resources:
Signalling regulators without a cited paper, each inhibits FGF20: MAPK1, MAPK3, SRC [Wang]
CTNNB1 (Catenin beta-1) induces transcription of FGF20 [ORegAnno, TFactS; PMID 15592430]
hsa-miR-433-3p targets the mRNA of FGF20 [miRTarBase; PMID 18252210]

Intercellular roles and location: extracellular, intracellular, ligand, secreted, transmembrane